Type: synthetic organic

Targets:
- OATP1A2 [SLCO1A2] (non-selective; human)
- OATP1B3 [SLCO1B3] (non-selective; human)
- OATP1C1 [SLCO1C1] (non-selective; human)
- OATP2B1 [SLCO2B1] (non-selective; human)

Ligand: [3H]BSP